EDARADD: pathway-derived functional interactions
Reactome functional interaction network. Organism: Homo sapiens.

- EDARADD is functionally linked, without direction, to [same complex, shared input] EDA, EDAR.